Organism: Saponaria officinalis (Common soapwort) (Lychnis saponaria)

Member: BAHD acyltransferase 1, gene BAHD1, UniProt A0AAW1LG41, EC 2.3.1.-
  3-O-{beta-D-Xyl-(1->3)-[beta-D-Gal-(1->2)]-beta-D-GlcA}-quillaic acid {beta-D-Xyl-(1->3)-beta-D-Xyl-(1->4)-alpha-L-Rha-(1->2)-[beta-D-Qui-(1->4)]-beta-D-Fuc} ester + acetyl-CoA => saponarioside B + CoA [RHEA:85067] PMID:39043959
  Evidence for the pathway: experimental (PMID:39043959)
Member: Quillaic acid 3-O-glycosyltransferase CSL1, gene CSL1, UniProt A0AAW1HA02, EC 2.4.1.-
  quillate + UDP-alpha-D-glucuronate => 3-O-(beta-D-glucuronosyl)-quillate + UDP + H(+) [RHEA:85031] PMID:39043959
  Location: Golgi apparatus membrane; Multi-pass membrane protein
  Evidence for the pathway: experimental (PMID:39043959)
Member: Beta-amyrin 28-monooxygenase CYP716A378, gene CYP716A378, UniProt A0AAW1NEA3, EC 1.14.14.126
  beta-amyrin + 3 reduced [NADPH--hemoprotein reductase] + 3 O2 => oleanolate + 3 oxidized [NADPH--hemoprotein reductase] + 4 H2O + 4 H(+) [RHEA:43068] PMID:39043959
  Cofactors: heme
  Location: Membrane; Single-pass type II membrane protein
  Evidence for the pathway: experimental (PMID:39043959)
Member: Beta-amyrin 28-monooxygenase CYP716A379, gene CYP716A379, UniProt A0AAW1JA93, EC 1.14.14.126, 1.14.14.-
  beta-amyrin + 3 reduced [NADPH--hemoprotein reductase] + 3 O2 => oleanolate + 3 oxidized [NADPH--hemoprotein reductase] + 4 H2O + 4 H(+) [RHEA:43068] PMID:39043959
  oleanolate + reduced [NADPH--hemoprotein reductase] + O2 => echinocystate + oxidized [NADPH--hemoprotein reductase] + H2O + H(+) [RHEA:85023] PMID:39043959
  Cofactors: heme
  Location: Membrane; Single-pass type II membrane protein
  Evidence for the pathway: experimental (PMID:39043959)
Member: Echinocystic acid 23-monooxygenase, gene CYP72A984, UniProt A0AAW1J8D7, EC 1.14.14.-
  echinocystate + 2 reduced [NADPH--hemoprotein reductase] + 2 O2 => quillate + 2 oxidized [NADPH--hemoprotein reductase] + 3 H2O + 2 H(+) [RHEA:85027] PMID:39043959
  Cofactors: heme
  Location: Membrane; Single-pass type II membrane protein
  Function: Component of the oleanane-type triterpene saponins (e.g. saponarioside A and saponarioside B) biosynthetic pathway, leading to the production of natural products with detergent properties used as traditional sources of soap (PubMed:39043959). An oxidoreductase that facilitates the oxidation of the methyl group to a carboxyl group at the C-23 position of echinocystic acid, resulting in the formation of quillaic acid (QA) (PubMed:39043959).
  Evidence for the pathway: experimental (PMID:39043959)
Member: Glycosyl hydrolase-like protein 1, gene GH1, UniProt A0AAW1I778, EC 2.4.1.-
  Location: Cytoplasm
  Function: Component of the oleanane-type triterpene saponins (e.g. saponarioside A and saponarioside B) biosynthetic pathway, leading to the production of natural products with detergent properties used as traditional sources of soap (PubMed:39043959). Beta-glycosidase that catalyzes the transfer of a modified glucose moiety to QA-triFRXX to produce QA-triF(Q)RXX via the elongation of the C-28 sugar chain with a D-quinovose (PubMed:39043959).
  Evidence for the pathway: experimental (PMID:39043959)
Member: Short-chain dehydrogenase/reductase 1, gene SDR1, UniProt A0AAW1NHX6, EC 1.1.1.-
  3-O-{beta-D-Xyl-(1->3)-[beta-D-Gal-(1->2)]-beta-D-GlcA}-quillaic acid 4-dehydro-6-deoxy-beta-D-Glc ester + NADPH + H(+) => 3-O-{beta-D-Xyl-(1->3)-[beta-D-Gal-(1->2)]-beta-D-GlcA}-quillaic acid beta-D-Fuc ester + NADP(+) [RHEA:85047] PMID:39043959
  Evidence for the pathway: experimental (PMID:39043959)
Member: UDP-glucosyl transferase 73CC6, gene UGT73CC6, UniProt A0AAW1J9R8, EC 2.4.1.-
  3-O-[beta-D-galactosyl-(1->2)-beta-D-glucuronosyl]-quillate + UDP-alpha-D-xylose => 3-O-{beta-D-Xyl-(1->3)-[beta-D-Gal-(1->2)]-beta-D-GlcA}-quillate + UDP + H(+) [RHEA:85039] PMID:39043959
  Function: Component of the oleanane-type triterpene saponins (e.g. saponarioside A and saponarioside B) biosynthetic pathway, leading to the production of natural products with detergent properties used as traditional sources of soap (PubMed:39043959). A glycosyltransferase that mediates the conversion of QA-di to QA-tri via the branching of the C-3 sugar chain with a D-xylose (PubMed:39043959).
  Evidence for the pathway: experimental (PMID:39043959)
Member: UDP-glucosyl transferase 73DL1, gene UGT73DL1, UniProt A0AAW1K8I9, EC 2.4.1.-
  3-O-(beta-D-glucuronosyl)-quillate + UDP-alpha-D-galactose => 3-O-[beta-D-galactosyl-(1->2)-beta-D-glucuronosyl]-quillate + UDP + H(+) [RHEA:85035] PMID:39043959
  Function: Component of the oleanane-type triterpene saponins (e.g. saponarioside A and saponarioside B) biosynthetic pathway, leading to the production of natural products with detergent properties used as traditional sources of soap (PubMed:39043959). A glycosyltransferase that mediates the conversion of QA-mono to QA-di via the elongation of the C-3 sugar chain with a D-galactose (PubMed:39043959).
  Evidence for the pathway: experimental (PMID:39043959)
Member: UDP-glucosyl transferase 73M2, gene UGT73M2, UniProt A0AAW1J1B8, EC 2.4.2.-
  3-O-{beta-D-Xyl-(1->3)-[beta-D-Gal-(1->2)]-beta-D-GlcA}-quillaic acid beta-D-Xyl-(1->4)-alpha-L-Rha-(1->2)-beta-D-Fuc ester + UDP-alpha-D-xylose => 3-O-{beta-D-Xyl-(1->3)-[beta-D-Gal-(1->2)]-beta-D-GlcA}-quillaic acid beta-D-Xyl-(1->3)-beta-D-Xyl-(1->4)-alpha-L-Rha-(1->2)-beta-D-Fuc ester + UDP + H(+) [RHEA:85059] PMID:39043959
  Function: Component of the oleanane-type triterpene saponins (e.g. saponarioside A and saponarioside B) biosynthetic pathway, leading to the production of natural products with detergent properties used as traditional sources of soap (PubMed:39043959). A glycosyltransferase that mediates the conversion of QA-triFRX to QA-triFRXX via the elongation of the C-28 sugar chain with a D-xylose (PubMed:39043959).
  Evidence for the pathway: experimental (PMID:39043959)
Member: UDP-glucosyl transferase 74CD1, gene UGT74CD1, UniProt A0AAW1M2U7, EC 2.4.1.-
  3-O-{beta-D-Xyl-(1->3)-[beta-D-Gal-(1->2)]-beta-D-GlcA}-quillate + UDP-4-dehydro-6-deoxy-alpha-D-glucose => 3-O-{beta-D-Xyl-(1->3)-[beta-D-Gal-(1->2)]-beta-D-GlcA}-quillaic acid 4-dehydro-6-deoxy-beta-D-Glc ester + UDP [RHEA:85043] PMID:39043959
  Function: Component of the oleanane-type triterpene saponins (e.g. saponarioside A and saponarioside B) biosynthetic pathway, leading to the production of natural products with detergent properties used as traditional sources of soap (PubMed:39043959). A glycosyltransferase that, together with SDR1, mediates the conversion of QA-tri to QA-triF; UGT74CD1 may transfer 4-keto-6-deoxy-glucose to QA-tri, which is in turn reduced to D-fucose by SDR1, thus leading to QA-triF formation via the initiation of the C-28 sugar chain (PubMed:39043959).
  Evidence for the pathway: experimental (PMID:39043959)
Member: UDP-glucosyl transferase 79L3, gene UGT79L3, UniProt A0AAW1MQS1, EC 2.4.2.-
  3-O-{beta-D-Xyl-(1->3)-[beta-D-Gal-(1->2)]-beta-D-GlcA}-quillaic acid alpha-L-Rha-(1->2)-beta-D-Fuc ester + UDP-alpha-D-xylose => 3-O-{beta-D-Xyl-(1->3)-[beta-D-Gal-(1->2)]-beta-D-GlcA}-quillaic acid beta-D-Xyl-(1->4)-alpha-L-Rha-(1->2)-beta-D-Fuc ester + UDP + H(+) [RHEA:85055] PMID:39043959
  Evidence for the pathway: experimental (PMID:39043959)
Member: UDP-glucosyl transferase 79T1, gene UGT79T1, UniProt A0AAW1IQ05, EC 2.4.1.-
  3-O-{beta-D-Xyl-(1->3)-[beta-D-Gal-(1->2)]-beta-D-GlcA}-quillaic acid beta-D-Fuc ester + UDP-beta-L-rhamnose => 3-O-{beta-D-Xyl-(1->3)-[beta-D-Gal-(1->2)]-beta-D-GlcA}-quillaic acid alpha-L-Rha-(1->2)-beta-D-Fuc ester + UDP + H(+) [RHEA:85051] PMID:39043959
  Function: Component of the oleanane-type triterpene saponins (e.g. saponarioside A and saponarioside B) biosynthetic pathway, leading to the production of natural products with detergent properties used as traditional sources of soap (PubMed:39043959). A glycosyltransferase that mediates the conversion of QA-triF to QA-triFR via the elongation of the C-28 sugar chain with a deoxyhexose on the D-fucose moiety (PubMed:39043959).
  Evidence for the pathway: experimental (PMID:39043959)
Member: Beta-amyrin synthase 1, gene bAS1, UniProt A0AAW1L0L7, EC 5.4.99.39
  (S)-2,3-epoxysqualene => beta-amyrin [RHEA:31007] PMID:39043959
  Function: Component of the oleanane-type triterpene saponins (e.g. saponarioside A and saponarioside B) biosynthetic pathway, leading to the production of natural products with detergent properties used as traditional sources of soap (PubMed:39043959). Oxidosqualene cyclase mediating the conversion of oxidosqualene to beta-amyrin, generating five rings and eight asymmetric centers in a single transformation (PubMed:39043959).
  Evidence for the pathway: experimental (PMID:39043959)

Pathway: terpenoid biosynthesis (secondary metabolite biosynthesis) in Saponaria officinalis (Common soapwort) (Lychnis saponaria).
